Reactions recorded in ECMDB (Escherichia coli K-12 MG1655)

2 PGP(19:iso/12:0(3-OH)) + Water => 2 PG(19:iso/12:0(3-OH)) + Phosphate (PW_R005631)
2 PGP(19:iso/12:0) + Water => 2 PG(19:iso/12:0) + Phosphate (PW_R005636)
2 PGP(19:iso/14:0(3-OH)) + Water => 2 PG(19:iso/14:0(3-OH)) + Phosphate (PW_R005640)
2 PGP(19:iso/14:0) + Water => 2 PG(19:iso/14:0) + Phosphate (PW_R005645)
2 PGP(19:iso/17:0cycw7c) + Water => 2 PG(19:iso/17:0cycw7c) + Phosphate (PW_R005654)
2 PGP(19:iso/19:0cycv8c) + Water => 2 PG(19:iso/19:0cycv8c) + Phosphate (PW_R005659)
2 PGP(19:iso/19:iso) + Water => 2 PG(19:iso/19:iso) + Phosphate (PW_R005663)
PE(17:0cycw7c/12:0) + PG(12:0/12:0) => Ethanolamine + CL(17:0cycw7c/12:0/12:0/12:0) (PW_R005550)
PE(18:0/10:0) + PG(10:0/10:0) => Ethanolamine + CL(18:0/10:0/10:0/10:0) (PW_R005559)
Adenosine triphosphate + Carbon dioxide + 7,8-Diaminononanoate <=> ADP + Dethiobiotin + 3 Hydrogen ion + Phosphate (R03182; PMID 21988831)
PG(12:0/12:0) + PE(18:0/12:0) => Ethanolamine + CL(18:0/12:0/12:0/12:0) (PW_R005562)
PE(18:1(11Z)/10:0) + PG(10:0/10:0) => Ethanolamine + CL(18:1(11Z)/10:0/10:0/10:0) (PW_R005569)
PE(18:1(11Z)/12:0) + PG(12:0/12:0) => Ethanolamine + CL(18:1(11Z)/12:0/12:0/12:0) (PW_R005573)
PE(18:1(11Z)/17:0) + PG(14:0/14:0) => Ethanolamine + CL(18:1(11Z)/17:0/14:0/14:0) (PW_R005577)
PE(18:1(11Z)/19:0) + PG(14:0/14:0) => Ethanolamine + CL(18:1(11Z)/19:0/14:0/14:0) (PW_R005581)
PE(18:1(11Z)/19:0) + PG(19:0/19:0) => Ethanolamine + CL(18:1(11Z)/19:0/19:0/19:0) (PW_R005585)
PG(19:0/16:1(9Z)) + PE(14:0/14:0) => Ethanolamine + CL(19:0/16:1(9Z)/14:0/14:0) (PW_R005593)
PG(19:0/16:1(9Z)) + PE(16:0/16:0) => Ethanolamine + CL(19:0/16:1(9Z)/16:0/16:0) (PW_R005594)
PG(19:0/18:1(11Z)) + PE(14:0/14:0) => Ethanolamine + CL(19:0/18:1(11Z)/14:0/14:0) (PW_R005599)
PG(19:0/18:1(11Z)) + PE(19:0/19:0) => Ethanolamine + CL(19:0/18:1(11Z)/19:0/19:0) (PW_R005601)
Fructose 6-phosphate + Water => D-Fructose + Phosphate (PMID 21988831)
PG(19:0cycv8c/10:0(3-OH)) + PE(10:0/10:0) => Ethanolamine + CL(19:0cycv8c/10:0(3-OH)/10:0/10:0) (PW_R005605)
PG(19:0cycv8c/12:0(3-OH)) + PE(12:0/12:0) => Ethanolamine + CL(19:0cycv8c/12:0(3-OH)/12:0/12:0) (PW_R005610)
PE(19:0cycw8c/10:0) + PG(10:0/10:0) => Ethanolamine + CL(19:0cycw8c/10:0/10:0/10:0) (PW_R005615)
PG(19:iso/10:0(3-OH)) + PE(10:0/10:0) => Ethanolamine + CL(19:iso/10:0(3-OH)/10:0/10:0) (PW_R005623)
PG(19:iso/12:0(3-OH)) + PE(12:0/12:0) => Ethanolamine + CL(19:iso/12:0(3-OH)/12:0/12:0) (PW_R005632)
PG(19:iso/14:0(3-OH)) + PE(14:0/14:0) => Ethanolamine + CL(19:iso/14:0(3-OH)/14:0/14:0) (PW_R005641)
PG(19:iso/14:0) + PE(14:0/14:0) => Ethanolamine + CL(19:iso/14:0/14:0/14:0) (PW_R005646)
PG(19:iso/19:0cycv8c) + PE(19:0/19:0) => Ethanolamine + CL(19:iso/19:0cycv8c/19:0/19:0) (PW_R005660)
2 PG(17:0cycw7c/19:iso) => Glycerol + CL(17:0cycw7c/19:iso/17:0cycw7c/19:iso) (PW_R005555)
2 PG(18:1(11Z)/19:0) => Glycerol + CL(18:1(11Z)/19:0/18:1(11Z)/19:0) (PW_R005584)
Glycerol 3-phosphate + Water => Glycerol + Phosphate (PMID 21988831)
2 PG(18:1(9Z)/12:0(3-OH)) => Glycerol + CL(18:1(9Z)/12:0(3-OH)/18:1(9Z)/12:0(3-OH)) (PW_R005589)
2 PG(19:0/16:1(9Z)) => Glycerol + CL(19:0/16:1(9Z)/19:0/16:1(9Z)) (PW_R005595)
2 PG(19:0/18:1(11Z)) => Glycerol + CL(19:0/18:1(11Z)/19:0/18:1(11Z)) (PW_R005600)
2 PG(19:0cycv8c/10:0(3-OH)) => Glycerol + CL(19:0cycv8c/10:0(3-OH)/19:0cycv8c/10:0(3-OH)) (PW_R005606)
2 PG(19:0cycv8c/12:0(3-OH)) => Glycerol + CL(19:0cycv8c/12:0(3-OH)/19:0cycv8c/12:0(3-OH)) (PW_R005611)
2 PG(19:1(9Z)/16:1(9Z)) => Glycerol + CL(19:1(9Z)/16:1(9Z)/19:1(9Z)/16:1(9Z)) (PW_R005619)
2 PG(19:iso/10:0(3-OH)) => Glycerol + CL(19:iso/10:0(3-OH)/19:iso/10:0(3-OH)) (PW_R005624)
2 PG(19:iso/10:0) => Glycerol + CL(19:iso/10:0/19:iso/10:0) (PW_R005628)
2 PG(19:iso/12:0(3-OH)) => Glycerol + CL(19:iso/12:0(3-OH)/19:iso/12:0(3-OH)) (PW_R005633)
2 PG(19:iso/12:0) => Glycerol + CL(19:iso/12:0/19:iso/12:0) (PW_R005637)
Water + Mannose 6-phosphate => D-Mannose + Phosphate (PMID 21988831)
2 PG(19:iso/14:0(3-OH)) => Glycerol + CL(19:iso/14:0(3-OH)/19:iso/14:0(3-OH)) (PW_R005642)
2 PG(19:iso/14:0) => Glycerol + CL(19:iso/14:0/19:iso/14:0) (PW_R005650)
PE(19:0/19:0) + PG(19:iso/17:0cycw7c) => Ethanolamine + CL(19:iso/17:0cycw7c/19:0/19:0) (PW_R005656)
2 PG(19:iso/19:iso) => Glycerol + CL(19:iso/19:iso/19:iso/19:iso) (PW_R005664)
Guanosine triphosphate + Water => 2,5-Diamino-6-hydroxy-4-(5-phosphoribosylamino)pyrimidine + Hydrogen ion + Formic acid + Pyrophosphate (PW_R005545)
2,5-Diamino-6-(5'-phosphoribosylamino)-4-pyrimidineone + Water + Hydrogen ion => Ammonium + 5-Amino-6-(5'-phosphoribosylamino)uracil (PW_R005547)
5-Amino-6-(5'-phosphoribosylamino)uracil + Hydrogen ion + NADPH => NADP + 5-Amino-6-(5'-phosphoribitylamino)uracil (PW_R005548)
5-Amino-6-(5'-phosphoribitylamino)uracil + Water => Phosphate + 5-Amino-6-ribitylamino uracil (PW_R005552)
5-Amino-6-ribitylamino uracil + 1-Deoxy-L-glycero-tetrulose 4-phosphate => Water + Phosphate + Hydrogen ion + 6,7-Dimethyl-8-(1-D-ribityl)lumazine (PW_R005556)
Water + D-Ribose-5-phosphate => Phosphate + Ribose (PMID 21988831)
6,7-Dimethyl-8-(1-D-ribityl)lumazine + Hydrogen ion => Riboflavin + 5-Amino-6-ribitylamino uracil (PW_R005563)
Riboflavin + Adenosine triphosphate => Adenosine diphosphate + Hydrogen ion + Flavin Mononucleotide + ADP (PW_R005564)
Flavin Mononucleotide + Hydrogen ion + Adenosine triphosphate => Pyrophosphate + FAD (PW_R005565)
2,5-Diketo-D-gluconate + NADPH + Hydrogen ion => NADP + 5-Keto-D-gluconate (PW_R005647)
2-Keto-L-gluconate + Hydrogen ion + NADPH + 2-Dehydro-D-gluconate => NADP + L-Idonate (PW_R005649)
2,5-Diketo-D-gluconate + Hydrogen ion + NADPH => NADP + 2-Keto-L-gluconate + 2-Dehydro-D-gluconate (PW_R005648)
L-Idonate + NADP => Hydrogen ion + NADPH + 5-Keto-D-gluconate (PW_R005652)